N-(6-Aminohexanoyl)-6-aminohexanoate (cpd00921) in ModelSEED biochemistry

formula C12H24N2O3, charge 0, mass 244.0; SMILES [NH3+]CCCCCC(=O)NCCCCCC(=O)[O-]; InChIKey IWENLYKHSZCPRD-UHFFFAOYSA-N

Synonyms: 6-(6-azaniumylhexanamido)hexanoate; 6-[(6-ammoniohexanoyl)amino]hexanoate; 6-[(6-azaniumylhexanoyl)amino]hexanoate; 6-aminohexanoate linear dimer; N-(6-azaniumylhexanamido)hexanoate

KEGG C01255; MetaCyc N-6-AMINOHEXANOYL-6-AMINOHEXANOATE; ChEBI 58798; BiGG 6ax6ax

Formed in:
- H2O + 1,8-Diazacyclotetradecane-2,9-dione <=> N-(6-Aminohexanoyl)-6-aminohexanoate (rxn02468, EC 3.5.2.12)
- H2O + 6-aminohexanoate oligomer <=> N-(6-Aminohexanoyl)-6-aminohexanoate (rxn23884, EC 3.5.1.117, 3.5.1.46)
Consumed in:
- H2O + N-(6-Aminohexanoyl)-6-aminohexanoate <=> 2 Epsilcapramine (rxn00044, EC 3.5.1.46)